HPV E6 to p300-p21-Cell cycle G1/S
KEGG network element N00348, Homo sapiens
Type: Pathogen

Definition:
E6 -| EP300

Steps:
Step 1: E6 (Alphapapillomavirus protein E6) inhibits EP300.

Perturbants:
K21807 (E6)  E6; HPV protein E6

Genes:
EP300; E1A binding protein p300 (GeneID 2033)

Network maps:
Human papillomavirus (HPV) (nt06166)

Pathways:
Human papillomavirus infection (hsa05165)

Diseases:
Cervical cancer (H00030)

References:
Moody CA and Laimins LA. Human papillomavirus oncoproteins: pathways to transformation. Nat Rev Cancer 10:550-60 (2010) doi:10.1038/nrc2886
Patel D et al. The E6 protein of human papillomavirus type 16 binds to and inhibits co-activation by CBP and p300. EMBO J 18:5061-72 (1999) doi:10.1093/emboj/18.18.5061
Tungteakkhun SS and Duerksen-Hughes PJ. Cellular binding partners of the human papillomavirus E6 protein. Arch Virol 153:397-408 (2008) doi:10.1007/s00705-007-0022-5
